# HPV E6 to intrinsic apoptotic pathway
KEGG network element N00383, Homo sapiens
Type: Pathogen

## Definition
(E6+UBE3A) -| BAK1

## Steps
1. (E6+UBE3A) (Alphapapillomavirus protein E6+UBE3A) inhibits BAK1.

## Perturbants
* K21807 (E6)  E6; HPV protein E6

## Genes
* UBE3A; ubiquitin protein ligase E3A (GeneID 7337)
* BAK1; BCL2 antagonist/killer 1 (GeneID 578)

## Network maps
* Apoptosis (nt06524)
* Human papillomavirus (HPV) (nt06166)

## Pathways
* Human papillomavirus infection (hsa05165)

## Diseases
* Cervical cancer (H00030)

## References
* Tommasino M. The human papillomavirus family and its role in carcinogenesis. Semin Cancer Biol 26:13-21 (2014) doi:10.1016/j.semcancer.2013.11.002
* Jayshree RS et al. Cell intrinsic & extrinsic factors in cervical carcinogenesis. Indian J Med Res 130:286-95 (2009)
* Yim EK and Park JS. The role of HPV E6 and E7 oncoproteins in HPV-associated cervical carcinogenesis. Cancer Res Treat 37:319-24 (2005) doi:10.4143/crt.2005.37.6.319
